Butanoate metabolism in Syntrophomonas wolfei subsp. wolfei (strain DSM 2245B / Goettingen)

Class: Lipid metabolism

Member: EtfAB:quinone oxidoreductase, gene Swol_0698, UniProt Q0AZ32, EC 1.18.-.-
  Cofactors: [4Fe-4S] cluster
  Location: Cell membrane; Multi-pass membrane protein
  Function: Oxidoreductase involved in syntrophic growth of S.wolfei with butyrate. Is presumed to link the electron flow from butyryl-CoA dehydrogenases to the membrane, in conjunction with the electron transfer flavoprotein EtfAB. May transfer electrons to the menaquinone pool of the membrane.
  Evidence for the pathway: curator inference (PMID:19648244, PMID:23468890)
Member: Probable butyrate:acetyl-CoA coenzyme A-transferase, gene Swol_1932, UniProt Q0AVM5, EC 2.8.3.-
  butanoate + acetyl-CoA => butanoyl-CoA + acetate [RHEA:30071] PMID:23468890
  Location: Cytoplasm
  Evidence for the pathway: curator inference (PMID:23468890)
Member: Butyryl-CoA dehydrogenase Swol_1933, gene Swol_1933, UniProt Q0AVM4, EC 1.3.8.1
  butanoyl-CoA + oxidized [electron-transfer flavoprotein] + H(+) = (2E)-butenoyl-CoA + reduced [electron-transfer flavoprotein] [RHEA:24004] PMID:19648244
  a short-chain 2,3-saturated fatty acyl-CoA + oxidized [electron-transfer flavoprotein] + H(+) = a short-chain (2E)-enoyl-CoA + reduced [electron-transfer flavoprotein] [RHEA:47196] PMID:19648244
  Cofactors: FAD
  Location: Cytoplasm
  Function: Involved in syntrophic growth of S.wolfei with butyrate, as part of the butyrate oxidation pathway. Catalyzes the oxidation of butanoyl-CoA to crotonyl-CoA. Probably passes the electrons released by this reaction on to electron-transfer flavoproteins (EtfAB) to finally generate hydrogen and/or formate.
  Evidence for the pathway: curator inference (PMID:19648244, PMID:23468890)
Member: Acetyl-CoA acetyltransferase, gene Swol_1934, UniProt Q0AVM3, EC 2.3.1.9
  2 acetyl-CoA = acetoacetyl-CoA + CoA [RHEA:21036] PMID:23468890
  Location: Cytoplasm
  Evidence for the pathway: curator inference (PMID:23468890)
Member: 3-hydroxybutyryl-CoA dehydrogenase, gene Swol_1935, UniProt Q0AVM2, EC 1.1.1.35
  3-hydroxybutanoyl-CoA + NAD(+) = acetoacetyl-CoA + NADH + H(+) [RHEA:42048] PMID:23468890
  a (3S)-3-hydroxyacyl-CoA + NAD(+) = a 3-oxoacyl-CoA + NADH + H(+) [RHEA:22432] PMID:23468890
  Location: Cytoplasm
  Evidence for the pathway: curator inference (PMID:23468890)
Member: Crotonyl-CoA hydratase, gene Swol_1936, UniProt Q0AVM1, EC 4.2.1.150
  3-hydroxybutanoyl-CoA = (2E)-butenoyl-CoA + H2O [RHEA:45584] PMID:23468890
  a short-chain (3S)-3-hydroxyacyl-CoA = a short-chain (2E)-enoyl-CoA + H2O [RHEA:52664] PMID:23468890
  Location: Cytoplasm
  Evidence for the pathway: curator inference (PMID:23468890)
Member: Butyryl-CoA dehydrogenase Swol_2052, gene Swol_2052, UniProt Q0AVA8, EC 1.3.8.1
  butanoyl-CoA + oxidized [electron-transfer flavoprotein] + H(+) = (2E)-butenoyl-CoA + reduced [electron-transfer flavoprotein] [RHEA:24004] PMID:19648244
  a short-chain 2,3-saturated fatty acyl-CoA + oxidized [electron-transfer flavoprotein] + H(+) = a short-chain (2E)-enoyl-CoA + reduced [electron-transfer flavoprotein] [RHEA:47196] PMID:19648244
  Cofactors: FAD
  Location: Cytoplasm
  Evidence for the pathway: curator inference (PMID:19648244, PMID:23468890)
Member: Electron transfer flavoprotein subunit alpha, gene etfA (Swol_0697), UniProt Q0AZ33
  Location: Cytoplasm
  Function: Part of an electron transfer flavoprotein involved in syntrophic growth of S.wolfei with butyrate. Probably receives electrons from butyryl-CoA dehydrogenases, and transfers them to the membrane-bound quinone oxidoreductase Swol_0698.
  Evidence for the pathway: curator inference (PMID:19648244, PMID:23468890)
Member: Electron transfer flavoprotein subunit beta, gene etfB (Swol_0696), UniProt Q0AZ34
  Location: Cytoplasm
  Function: Part of an electron transfer flavoprotein involved in syntrophic growth of S.wolfei with butyrate. Probably receives electrons from butyryl-CoA dehydrogenases, and transfers them to the membrane-bound quinone oxidoreductase Swol_0698.
  Evidence for the pathway: curator inference (PMID:19648244, PMID:23468890)
